sodium bromate
Homo sapiens, Comparative Toxicogenomics Database, MeSH C060553

Sodium bromate results in increased expression of mRNA:
- CXCL8 (PMID 29594315)

Interactions in context:
- [sodium bromate co-treated with Ionomycin co-treated with Tetradecanoylphorbol Acetate] results in decreased expression of IL2 mRNA (PMID 29594315)
